3-oxo-24-ethyl-26-hydroxy-cholest-4-ene (cpd24047) in ModelSEED biochemistry

formula C29H48O2, charge 0, mass 428.0; SMILES CC[C@H](CC[C@@H](C)[C@H]1CC[C@H]2[C@@H]3CC=C4CC(=O)CC[C@]4(C)[C@H]3CC[C@]12C)C(C)CO; InChIKey IMCVUDZEEMHKNP-XXIXIULKSA-N

MetaCyc CPD-13796

Formed in:
- NADH + O2 + H+ + 3-oxo-24-ethyl-cholest-4-ene => H2O + NAD + 3-oxo-24-ethyl-26-hydroxy-cholest-4-ene (rxn23183, EC 1.14.13.-)
Consumed in:
- NAD + 3-oxo-24-ethyl-26-hydroxy-cholest-4-ene <=> NADH + H+ + 3-oxo-24-ethyl-26-al-cholest-4-ene (rxn23182, EC 1.1.1.-)